Organism: Plasmodium falciparum 3D7
Source: Malaria Parasite Metabolic Pathways (MPMP)

Roles in the map and the genes that fill them:
- BDP1: PF3D7_1033700 (bromodomain protein 2)
- HDA2 (EC 3.5.1.98): PF3D7_1008000 (histone deacetylase 2)
- HP1: PF3D7_1220900 (heterochromatin protein 1)
- SET2 (EC 2.1.1.43): PF3D7_1322100 (set domain-containing protein 2)
- SIR2A (EC 3.5.1.98): PF3D7_1328800 (transcriptional regulatory protein sir2a)
- SIR2B (EC 3.5.1.98): PF3D7_1451400 (transcriptional regulatory protein sir2b)

Pathway name: Epigenetic regulation of specific genes and gene families in Plasmodium falciparum

Category: Genetic Information Processing > Epigenetics
